SFN
Organism: Homo sapiens

Complexes listed under this subunit:
1. JUN, SFN [PDB; PDB:6y3v]
2. PLN, SFN [PDB; PDB:6y40]
3. SFN, SOS1 [PDB; PDB:6y44]
4. SFN, MLF1 [PDB; PDB:6y8e]
5. SFN, BLNK [PDB; PDB:6ylu]
6. SFN, LCP2 [PDB; PDB:6zcj]
7. SFN, USP8 [PDB; PDB:8adm]
8. SNAI1, SFN [PDB; PDB:4qli]
9. SFN, ATXN1 [PDB; PDB:6qiu]
10. SFN, SMAD2 [PDB; PDB:6yia]
11. SFN, SMAD3 [PDB; PDB:6yib]
12. SFN, SMAD4 [PDB; PDB:6yic]
13. SFN, SIRT1 [PDB; PDB:8anb]
14. SFN, SIRT3 [PDB; PDB:8anc]
15. NFKBIA, SFN [PDB; PDB:6y1j]
16. TBC1D4, SFN [PDB; PDB:7nix]
17. SFN, RAPGEF2 [PDB; PDB:6qdt]
18. SFN x2, GBP1 [PDB; PDB:8q4l]
19. SFN x4, STAR x4 [PDB; PDB:6t5f]
20. SFN x4, AANAT x4 [PDB; PDB:6t80]
21. SFN, PAK6 [PDB; PDB:6qdr, PDB:6qds]
22. SFN, LDB1 [PDB; PDB:7ob8, PDB:7ob5]
23. NPM1, SFN [PDB; PDB:7obh, PDB:7obg]
24. SFN, PADI6 [PDB; PDB:4dau, PDB:4dat]
25. SFN, LRRK2 [PDB; PDB:5my9, PDB:5myc]
26. SFN, CASP2 [PDB; PDB:6y8d, PDB:6y8b]
27. RIPK2, SFN [PDB; PDB:7obs, PDB:7obt]
28. SFN, SSBP4 [PDB; PDB:7obx, PDB:7oby]
29. SFN, CAMKK2 [PDB; PDB:6y3o, PDB:6y8a]
30. SFN, SHROOM3 [PDB; PDB:6fbb, PDB:6fcp]
31. ANPEP x2, SFN [PDB; PDB:7aew, PDB:6xwd]
32. MDM4 x4, SFN x4 [PDB; PDB:6yr5, PDB:6yr7]
33. SFN x4, MDM2 x4 [PDB; PDB:6yr6, PDB:8p0d]
34. RAF1 x2, SFN x2, MAP2K1 x2 [PDB; PDB:9axa]
35. ARAF, SFN [PDB; PDB:8vsm, PDB:8vsl, PDB:8vsn]
36. BRAF, SFN [PDB; PDB:8vso, PDB:9ew6, PDB:9f35]
37. SFN, NOTCH4 [PDB; PDB:7or3, PDB:7or7, PDB:7or5]
38. EIF2AK2, SFN [PDB; PDB:7obk, PDB:7obl, PDB:8bi7]
39. MEFV x3, SFN x2 [PDB; PDB:8c2y, PDB:8c28, PDB:8c30]
40. HSPB6 x6, SFN x6 [PDB; PDB:5ltw, PDB:5lu1, PDB:5lu2]
41. SFN, RND3 [PDB; PDB:8bfc, PDB:7obd, PDB:8b2k, PDB:7obc]
42. SFN, MLXIPL [PDB; PDB:8btq, PDB:8c1y, PDB:8bwe, PDB:8bwh]
43. SFN x8, FOXO1 x8 [PDB; PDB:8a65, PDB:6qzs, PDB:8a62, PDB:6qzr]
44. SFN, CDKN1B [PDB; PDB:7or8, PDB:7ors, PDB:7ort, PDB:7org, PDB:7orh]
45. SFN, GAB2 [PDB; PDB:6y3r, PDB:6zvc, PDB:6zvd, PDB:6zvb, PDB:6y3s, PDB:6zve]
46. SFN x2 [PDB; PDB:8qsd, PDB:8qsg, PDB:8qse, PDB:8rrk, PDB:8qsc, PDB:6twz, PDB:8rrm, PDB:8rrl]
47. SFN, YAP1 [PDB; PDB:7o07, PDB:6g6x, PDB:3mhr, PDB:6g8q, PDB:6g8j, PDB:6g8i, PDB:8c2f, PDB:6g8p]
48. ESR1, SFN [PDB; PDB:8bxq, PDB:9i74, PDB:7pwt, PDB:8aoy, PDB:8byc, PDB:8alw, PDB:8arr, PDB:7ba3]
49. SFN, RELA [PDB; PDB:7o5p, PDB:7nmh, PDB:6yq2, PDB:7nye, PDB:6yp8, PDB:7nk3, PDB:7o5a, PDB:7nyf]
50. SFN, PIN1 [PDB; PDB:7aog, PDB:7az1, PDB:8c3c, PDB:7bgv, PDB:7axn, PDB:7bgw, PDB:7nja, PDB:7oqa]
51. SFN, AMOT [PDB; PDB:7nnd, PDB:7np2, PDB:7oqu, PDB:7nmw, PDB:7nn2, PDB:7oqs, PDB:7oqw, PDB:7oqg]
52. SFN, KCNK9 [PDB; PDB:3smm, PDB:3sml, PDB:6ghp, PDB:3p1s, PDB:4fr3, PDB:3smn, PDB:3smk, PDB:3smo]
53. SFN, WWTR1 [PDB; PDB:6slw, PDB:6rjl, PDB:5n75, PDB:5n5r, PDB:6rjq, PDB:8r0z, PDB:6rp6, PDB:5n5w]
54. SFN, ESRRG [PDB; PDB:6y3w, PDB:6xxc, PDB:8bjn, PDB:6y58, PDB:6y18, PDB:6xy5, PDB:8b4q, PDB:6y1d]
55. RAF1 x2, SFN x2 [PDB; PDB:9ew5, PDB:8s42, PDB:3iqu, PDB:9ew4, PDB:4iea, PDB:9ew1, PDB:8atr, PDB:8q5c]
56. MAPT x2, SFN x2 [PDB; PDB:9fvp, PDB:6fby, PDB:6fi4, PDB:6fi5, PDB:5hf3, PDB:6faw, PDB:9fvn, PDB:5btv]